Pathway: gluconeogenesis
Organism: Clostridium pasteurianum

Class: Carbohydrate biosynthesis

Member: Triosephosphate isomerase, gene tpiA, UniProt P81348, EC 5.3.1.1
  D-glyceraldehyde 3-phosphate = dihydroxyacetone phosphate [RHEA:18585]
  Location: Cytoplasm
  Evidence for the pathway: by sequence model
